glucosinolate biosynthesis from dihomomethionine

Organism: Arabidopsis thaliana
Source: AraCyc PMN 17

Identifier: PWYQT-4471
Pathway class: Glucosinolate Biosynthesis
Linked pathways: 6-(methylsulfanyl)-2-oxohexanoate -> aliphatic glucosinolate biosynthesis, side chain elongation cycle
References: PMID 19483696, 20303821, 18799661, 18458837, 12049923, 15584955, 15358770

Summary:
Supporting evidence for this pathway in Arabidopsis thaliana col: The expected taxonomic range of the pathway includes Arabidopsis thaliana col, and, enzyme(s) that catalyzes one or more of the key reactions in this pathway were predicted in Arabidopsis thaliana col. Summary from MetaCyc: General Background Glucosinolates are secondary metabolites found in 16 plant families, including agriculturally important crop plants of the Brassicaceae such cabbage, mustard, oilseed rape, and broccoli, as well as the model plant Arabidopsis thaliana, and are responsible for the typical sharp taste and odor of these plants. The glucosinolates are substituted β-thioglucoside N-hydroxysulfates that are formed from any one of eight amino acids, namely, L-alanine, L-valine, L-leucine, L-isoleucine, L-phenylalanine, L-methionine, L-tyrosine and L-tryptophan. Over 115 naturally occurring glucosinolates have been identified. Much of the diversity amongst glucosinolates arises from the addition of different sized alkyl groups to the side chain of the amino acids, principally valine, phenylalanine and methionine [PMID 18458837]. They have been grouped into aliphatic, aromatic, and indolic types, depending on whether they are derived from methionine, phenylalanine and tyrosine, or tryptophan. Indolylmethyl glucosinolates are found mainly in leaves. For a review, see [PMID 12049923]. It should be noted that the anomeric configuration of the glucosinolates is presented in the literature in an inconsistent manner, sometimes as (E)-isomers and sometimes as (Z)-isomers. However, it is now accepted that while the early oxime is in (E)-configuration, the configuration is converted to (Z) by the activity of EC 1.14.14.43, or EC 1.14.14.45, and remains as such. Glucosinolates are stored in the vacuole and come into contact with the enzyme EC 3.2.1.147 (myrosinase) upon breakage of the cell. Myrosinase de-glucosylates the glucosinolates, resulting in formation of nitriles, isothiocyanates and thiocyanates. The precise product that is formed depends on the glucosinolate and whether an epithiospecifier protein is present. The breakdown products give the typical sharp taste and odor to many of the members of brassicaceae that are eaten, such as raddish and mustard. Arabidopsis has been shown to accumulate at least 23 different glucosinolates in both seeds and leaves. About This Pathway Most of our knowledge on glucosinolate metabolism came from studies in Arabidopsis thaliana, which accumulates over 30 different glucosinolates derived from chain-elongated L-methionine (ranging from L-homomethionine to L-hexahomomethionine), L-tryptophan, and L-phenylalanine. The majority of those are the aliphatic glucosinolates derived from chain-elongated methionine. The early part of the biosynthetic pathways leading to the formation of glucosinolates is very similar to that of the pathways involved in cyanogenic glucosides biosynthesis. The pathways begin with an amino acid N-monooxygenase, which is invariably a cytochrome P450 of the CYP79 family. The enzyme catalyzes the multistep conversion of the parent amino acid (or in some cases a chain-elongated form) into the corresponding oxime, the key intermediate of both glucosinolates and cyanogenic glucosides biosynthesis [PMID 11133994, 12464638, 12609033]. In glucosinolate synthesis, the oxime is converted into a glutathione conjugate by the action of different P450 enzymes that belong to the CYP83 family [PMID 11553739, 12970475, 26361733]. Most of the glutathione moiety is cleaved off by peptidases, leaving a thiohydroximate [PMID 19483696], which is subsequently decorated with a sugar [PMID 15584955] and a sulfate group [PMID 15358770], completing the glucosinolate core structure. The side chain is subsequently modified by different tailoring enzymes, resulting in the large variety of different glucosinolates.

Reactions in order:
1. L-dihomomethionine + 2 dioxygen + 2 reduced [NADPH-hemoprotein reductase] => (E)-5-(methylsulfanyl)pentanal oxime + 3 H2O + CO2 + 2 oxidized [NADPH-hemoprotein reductase] (EC 1.14.14.42; RXNQT-4309)
   enzyme: CYP79F2, encoded by AT1G16400.1
   enzyme: homomethionine N-monooxygenase, encoded by AT1G79370
2. (E)-5-(methylsulfanyl)pentanal oxime + dioxygen + a reduced [NADPH-hemoprotein reductase] => 1-(methylsulfanyl)-5-aci-nitropentane + an oxidized [NADPH-hemoprotein reductase] + H2O (RXN-11415)
   enzyme: CYP83A1 5-methylthiopentanaldoxime monooxygenase, encoded by AT4G13770.1
3. 1-(methylsulfanyl)-5-aci-nitropentane + glutathione => (Z)-1-(glutathion-S-yl)-N-hydroxy-ω-(methylsulfanyl)pentan-1-imine + H2O (RXN-11423; spontaneous)
4. (Z)-1-(glutathion-S-yl)-N-hydroxy-ω-(methylsulfanyl)pentan-1-imine + H2O => (Z)-1-(L-cysteinylglycin-S-yl)-N-hydroxy-ω-(methylsulfanyl)pentan-1-imine + L-glutamate (EC 3.4.19.16; RXN-11431)
   enzyme: glucosinolate gamma-glutamyl hydrolase, encoded by AT4G30540
5. (Z)-1-(L-cysteinylglycin-S-yl)-N-hydroxy-ω-(methylsulfanyl)pentan-1-imine + H2O => (Z)-1-(L-cystein-S-yl)-N-hydroxy-ω-(methylsulfanyl)pentan-1-imine + glycine (EC 3.4.13.23; RXN-19588)
   no enzyme is linked to this step in the database
6. (Z)-1-(L-cystein-S-yl)-N-hydroxy-ω-(methylsulfanyl)pentan-1-imine + H2O => (Z)-ω-(methylsulfanyl)pentyl-thiohydroximate + pyruvate + ammonium (EC 4.4.1.13; RXNQT-4319)
   enzyme: cysteine-S-conjugate beta-lyase, encoded by AT4G28410, AT2G24850
   enzyme: alkylthiohydroximate C-S lyase, encoded by AT2G20610; evidence: PMID 14871316. Note: Three lines of evidence were shown to indicate SUR1 is a C-S lyase in glucosinolate biosynthesis: 1) in vivo feeding experiment to the SUR1 mutant plant with p-hydroxyphenylacetaldoxime accumulated the expected C-S lyase substrate S-(p-hydroxyphenylacetohydroximoyl)-L-cysteine; 2) the SUR1 mutant accumulates much less of all glucosinolates measured, compared with the wild type plants, including methionine-, tryptophan- and phenylalanine-derived glucosinolates. It indicates that SUR1 is involved in the C-S lyase step for all glucosinolate biosynthesis; 3) the enzyme activity was further confirmed with the recombinant protein in E. coli, with a commonly used C-S lyase substrate djenkolic acid.
7. (Z)-1-(L-cysteinylglycin-S-yl)-N-hydroxy-ω-(methylsulfanyl)pentan-1-imine + H2O => (Z)-ω-(methylsulfanyl)pentyl-thiohydroximate + L-seryl-glycine (EC 4.4.1; RXN-11439)
   enzyme: enzyme, encoded by AT4G28410, AT2G24850
   enzyme: alkylthiohydroximate C-S lyase, encoded by AT2G20610; evidence: PMID 14871316. Note: Three lines of evidence were shown to indicate SUR1 is a C-S lyase in glucosinolate biosynthesis: 1) in vivo feeding experiment to the SUR1 mutant plant with p-hydroxyphenylacetaldoxime accumulated the expected C-S lyase substrate S-(p-hydroxyphenylacetohydroximoyl)-L-cysteine; 2) the SUR1 mutant accumulates much less of all glucosinolates measured, compared with the wild type plants, including methionine-, tryptophan- and phenylalanine-derived glucosinolates. It indicates that SUR1 is involved in the C-S lyase step for all glucosinolate biosynthesis; 3) the enzyme activity was further confirmed with the recombinant protein in E. coli, with a commonly used C-S lyase substrate djenkolic acid.
   follows step 4
8. UDP-α-D-glucose + (Z)-ω-(methylsulfanyl)pentyl-thiohydroximate => H+ + 4-(methylsulfanyl)butyl-desulfoglucosinolate + UDP (EC 2.4.1.195; RXNQT-4324)
   enzyme: UDP-glucose:thiohydroximate S-glucosyltransferase, encoded by AT1G24100; evidence: PMID 15584955. Note: The recombinant enzyme was in vitro assayed with the commercially available substrate phenylacetothiohydroximate. And the product was confirmed as the expected desulfobenzylglucosinolate. UGT74B1 does not act with IAA, or salicylic acid. The UGT74B1 mutant accumulates less than half of all glucosinolates measured, compared with the wild type plants, including methionine-, tryptophan- and phenylalanine-derived glucosinolates. It indicates that UGT74B1 is involved in the glucosylation step for all glucosinolate biosynthesis.
   follows step 6
9. 4-(methylsulfanyl)butyl-desulfoglucosinolate + 3'-phosphoadenylyl-sulfate => adenosine 3',5'-bisphosphate + H+ + glucoerucin (EC 2.8.2.38; RXNQT-4329)
   enzyme: 4-methylthiobutyldesulfoglucosinolate sulfotransferase, encoded by AtSOT17 (AT1G18590); evidence: PMID 15358770, 16367753, 19077143. Note: Three sulfotransferases have been identified to specifically catalyze the sulfo transferring reaction involved in glucosinolate biosynthesis. Substrate specificity varies among the three genes in the same ecotype (C24) and between ecotypes (C24 versus Col). AtSOT16 (C24) has broad substrate specificities. Tryptophan and phenylalanine-derived desulfoglucosinolates (desulfoGS) are the best substrates. Also accepts methionine-derived desulfoGS of chain length C3, C4, C5, C6, C7 and C8, although at much lower activities. AtSOT17 (C24) has narrow substrate specificities. Does not act upon tryptophan-derived desulfoGS. Phenylalanine-derived benzyldesulfoglucosinolate is the best substrate. Also accepts methionine derived desulfoGS but has a strong preference for longer side chains, C6, C7 and C8. AtSOT18 (C24) also has narrow substrate specificities. Does not act upon tryptophan-derived desulfoGS. Accepts phenylalanine-derived desulfoGS. Also accepts methionine derived desulfoGS but has a strong preference of longer side chains, C6, C7 and C8. AtSOT18 (Col) has broad substrate specificities with trytophan, phenylalanine and methionine-derived desulfoGS. Here the enzyme data of ATSOT17 came from the C24 ecotype.
   enzyme: 4-methylthiobutyldesulfoglucosinolate sulfotransferase, encoded by AtSOT16 (AT1G74100); evidence: PMID 15358770, 16367753, 19077143. Note: Three sulfotransferases have been identified to specifically catalyze the sulfo transferring reaction involved in glucosinolate biosynthesis. Substrate specificity varies among the three genes in the same ecotype (C24) and between ecotypes (C24 versus Col). AtSOT16 (C24) has broad substrate specificities. Tryptophan and phenylalanine-derived desulfoglucosinolates (desulfoGS) are the best substrates. Also accepts methionine-derived desulfoGS of chain length C3, C4, C5, C6, C7 and C8, although at much lower activities. AtSOT17 (C24) has narrow substrate specificities. Does not act upon tryptophan-derived desulfoGS. Phenylalanine-derived benzyldesulfoglucosinolate is the best substrate. Also accepts methionine derived desulfoGS but has a strong preference for longer side chains, C6, C7 and C8. AtSOT18 (C24) also has narrow substrate specificities. Does not act upon tryptophan-derived desulfoGS. Accepts phenylalanine-derived desulfoGS. Also accepts methionine derived desulfoGS but has a strong preference of longer side chains, C6, C7 and C8. AtSOT18 (Col) has broad substrate specificities with trytophan, phenylalanine and methionine-derived desulfoGS. Here, the enzyme data of AtSOT16 came from the C24 ecotype.
   enzyme: 4-methylthiobutyldesulfoglucosinolate sulfotransferase, encoded by AtSOT18 (AT1G74090); evidence: PMID 15358770, 16367753, 19077143. Note: Three sulfotransferases have been identified to specifically catalyze the sulfo transferring reaction involved in glucosinolate biosynthesis. Substrate specificity varies among the three genes in the same ecotype (C24) and between ecotypes (C24 versus Col). AtSOT16 (C24) has broad substrate specificities. Tryptophan and phenylalanine-derived desulfoglucosinolates (desulfoGS) are the best substrates. Also accepts methionine-derived desulfoGS of chain length C3, C4, C5, C6, C7 and C8, although at much lower activities. AtSOT17 (C24) has narrow substrate specificities. Does not act upon tryptophan-derived desulfoGS. Phenylalanine-derived benzyldesulfoglucosinolate is the best substrate. Also accepts methionine derived desulfoGS but has a strong preference for longer side chains, C6, C7 and C8. AtSOT18 (C24) also has narrow substrate specificities. Does not act upon tryptophan-derived desulfoGS. Accepts phenylalanine-derived desulfoGS. Also accepts methionine derived desulfoGS but has a strong preference of longer side chains, C6, C7 and C8. AtSOT18 (Col) has broad substrate specificities with trytophan, phenylalanine and methionine-derived desulfoGS. Here the enzyme data of AtSOT18 came from the Col ecotype.
10. glucoerucin + dioxygen + NADPH + H+ => glucoraphanin + H2O + NADP+ (EC 1.14.13.237; RXNQT-4334)
   enzyme: Flavin-containing monooxygenase FMO GS-OX5, encoded by GS-OX5 (AT1G12140); evidence: PMID 18799661
   enzyme: 4-methylthiobutylglucosinolate S-oxygenase, encoded by GS-OX4 (AT1G62570); evidence: PMID 18799661
   enzyme: aliphatic glucosinolate S-oxygenase, encoded by AT5G07800, AT1G62600
   enzyme: 4-methylthiobutylglucosinolate S-oxygenase, encoded by GS-OX1 (AT1G65860), GS-OX2 (AT1G62540), GS-OX3 (AT1G62560)
11. glucoraphanin + dioxygen => H+ + gluconapin + methanesulfonate (EC 1.14.11; RXNQT-4341)
   no enzyme is linked to this step in the database
12. gluconapin + dioxygen + a reduced electron acceptor => ξ-progoitrin + H2O + an oxidized electron acceptor (RXNQT-4343)
   enzyme: enzyme, encoded by AT1G06650, AT1G06640, AT5G59530, AT1G04350, AT1G03400, AT1G04380, AT5G43440, AT1G06620, AT1G03410, AT2G30840, AT5G59540
   enzyme: 3-butenylglucosinolate 2-hydroxylase, encoded by AT2G25450
   enzyme: 1-aminocyclopropane-1-carboxylate oxidase, encoded by AT2G30830; evidence: PMID 7579161
   enzyme: 1-aminocyclopropane-1-carboxylate oxidase homolog 8, encoded by AT3G61400; evidence: PMID 7579161
13. ξ-progoitrin + sinapoyl-CoA => 2-sinapoyloxy-3-butenylglucosinolate + coenzyme A (RXN-11450)
   no enzyme is linked to this step in the database
14. ξ-progoitrin + benzoyl-CoA => 2-benzoyloxy-3-butenylglucosinolate + coenzyme A (RXN-11448)
   no enzyme is linked to this step in the database
   follows step 12
15. glucoraphanin => 4-hydroxybutylglucosinolate (RXNQT-4340)
   no enzyme is linked to this step in the database
   follows step 10
16. 4-hydroxybutylglucosinolate + sinapoyl-CoA => 4-sinapoyloxybutylglucosinolate + coenzyme A (RXN-11449)
   no enzyme is linked to this step in the database
17. 4-hydroxybutylglucosinolate + benzoyl-CoA => 4-benzoyloxybutylglucosinolate + coenzyme A (RXN-11447)
   no enzyme is linked to this step in the database
   follows step 15

Genes (54): CYP79F2, CYP79C1, CYP83A1, AT4G30540, AT4G28410, SUR1, TAT3, UGT74B1, SOT17, SOT16, SOT18, FMO GS-OX5, FMO GS-OX4, AT5G07800, FMO GS-OX1, AT1G62600, FMO GS-OX2, FMO GS-OX3, AT1G06650, AT1G06640, AT2G25450, AT2G30830, AT5G59530, AT1G04350, AT1G03400, AT1G04380, AT3G61400, AT5G43440, AT1G06620, 2A6, AT2G30840, AT5G59540, CYP79F1, CYP79C2, UGT74F1, AT1G63390, AT5G61290, NOGC1, AT1G12160, AT1G12130, AT1G63370, AT1G62620, AOP2, AT1G15540, AT1G52820, AT1G80320, AOP1, AT1G52800, AT1G28030, AT1G52810, AT5G43450, AT1G06645, GGT4, AT4G28420
